Pathway figure: Model depicting the canonical Nrf2 stress response pathway in each of the different phases: basal, preinduction, induction, postinduction
Paper: The transcription factor NF-E2-related Factor 2 (Nrf2): a protooncogene?. Phillip Shelton, et al. FASEB J. 2013 Feb;27(2):414-423. PMC3545532, F2
Automatic matches of the figure's words to Homo sapiens gene names (unchecked): PTEN, GSK3B, FYN, GCLC, BACH1
